Caption: Lipoxin A4 inhibits the LPS‐induced activation of the TLR4/MyD88/NF‐κB signaling pathway in PDLCs. (Red arrows, right) LPS activates TLR4 leading to MyD88‐dependent inflammatory cascade, IκB phosphorylation, and translocation of NF‐κB from the cytosol to the nucleus, resulting in expression of TNFα. (Black arrows, left) LXA4 inhibits TLR4, MyD88, and NF‐κB signaling molecules activated by LPS [Colour figure can be viewed at http://www.wileyonlinelibrary.com]
Paper: Lipoxin suppresses inflammation via the TLR4/MyD88/NF‐κB pathway in periodontal ligament cells. Muhanad Ali, et al. Oral Dis. 2020 Mar;26(2):429-438. PMC7074052, F5
Pathway figure: Lipoxin A4 inhibits the LPS‐induced activation of the TLR4/MyD88/NF‐KB signaling pathway in PDLCs
